CEP 33779
organism not stated, Comparative Toxicogenomics Database, MeSH C567989

CEP 33779 results in decreased activity of protein:
- JAK2 (PMID 28615348)
